Candidate Homo sapiens genes, from OCR of the figure and alias matching: CUEDC1, SMURF2, SMAD2, SMAD3

Caption: Schematic mechanism underlying CUEDC1-suppressed NSCLC progression. CUEDC1 interacts and upregulates Smurf2 expression; then, Smurf2 inactivates the TβRI/Smad signaling pathway, thereby reversing EMT and reducing the ability for tumor metastasis, inhibiting cell cycle progression, and promoting cell apoptosis to suppress tumor growth.
Paper: CUEDC1 inhibits epithelial-mesenchymal transition via the TβRI/Smad signaling pathway and suppresses tumor progression in non-small cell lung cancer. Yue Cui, et al. Aging (Albany NY). 2020 Oct 31;12(20):20047-20068. PMC7655170, Figure 9
Pathway figure: Schematic mechanism underlying CUEDC1-suppressed NSCLC progression
